A KEGG ortholog group

[Pathways]
* Primary immunodeficiency (map05340)

[Diseases]
* Agammaglobulinemias (H00085)

[Functional classification]
* KEGG Orthology (KO) > Brite Hierarchies > Protein families: signaling and cellular processes > CD molecules
* CD molecules > Proteins

Name of this ortholog: immunoglobulin lambda-like polypeptide 1
KEGG ortholog K06554
Symbol: IGLL1, IGLL, CD179b

[Genes in model organisms]
* Homo sapiens (human): IGLL1
* Mus musculus (house mouse): Igll1
* Rattus norvegicus (rat): Igll1

[References]
* Hollis GF et al. Immunoglobulin lambda light-chain-related genes 14.1 and 16.1 are expressed in pre-B cells and may encode the human immunoglobulin omega light-chain protein. Proc Natl Acad Sci U S A 86:5552-6 (1989) PMID:2501791
* Elantak L et al. Structural basis for galectin-1-dependent pre-B cell receptor (pre-BCR) activation. J Biol Chem 287:44703-13 (2012) PMID:23124203
